TNFRSF4
Type: protein
Organism: Homo sapiens
Identifier: P43489
Protein name: Tumor necrosis factor receptor superfamily member 4

Curated causal relations that act on it:
- TNFSF4 (Tumor necrosis factor ligand superfamily member 4) up-regulates TNFRSF4 by binding.
  Evidence (PMID 9488716; Homo sapiens, HEK-293 cell): Activation of nf-kappab in ox40-transfected hsb-2 cells was detected by electrophoretic mobility shift assay within 30 min after the binding of the ligand gp34.